Notch signaling pathway
Mus musculus pathway, WikiPathways WP29
Classified as: Notch signaling pathway

The Notch signaling pathway is an evolutionarily conserved, intercellular signaling mechanism essential for proper embryonic development in all metazoan organisms in the Animal kingdom. The Notch proteins (Notch1-Notch4 in vertebrates) are single-pass receptors that are activated by the Delta (or Delta-like) and Jagged/Serrate families of membrane-bound ligands. They are transported to the plasma membrane as cleaved, but otherwise intact polypeptides. Interaction with ligand leads to two additional proteolytic cleavages that liberate the Notch intracellular domain (NICD) from the plasma membrane. The NICD translocates to the nucleus, where it forms a complex with the DNA binding protein CSL, displacing a histone deacetylase (HDAc)-co-repressor (CoR) complex from CSL. Components of an activation complex, such as MAML1 and histone acetyltransferases (HATs), are recruited to the NICD-CSL complex, leading to the transcriptional activation of Notch target genes.

Interactions (the order is not curated; it follows the arrows of the diagram):
1. Maml3:Maml1:Crebbp:PCAF (Kat2b):LOC330129:GCN5L2 (Kat2a) complex leads to RBP-J (Rbpj):RBPSUHL (Rbpjl) complex
2. RBP-J (Rbpj):RBPSUHL (Rbpjl) complex -- SKIP (Snw1)
3. Dvl3:Dvl2:Dvl1 complex inhibits Notch3:Notch1:Notch2:Notch4 complex
4. Notch3:Notch1:Notch2:Notch4 complex leads to Dtx1:Dtx3l:Dtx3:Dtx2:Dtx4 complex
5. Notch3:Notch1:Notch2:Notch4 complex leads to NICD
6. Notch3:Notch1:Notch2:Notch4 complex leads to [MAPK signaling pathway] (dashed line)
7. NICD leads to DNA (with RBP-J (Rbpj):RBPSUHL (Rbpjl) complex)
8. DNA leads to Hes1:Hes5 complex
9. DNA leads to Ptcra
10. [MAPK signaling pathway] leads to gene expression (dashed line)
11. Numb:Numbl complex inhibits Notch3:Notch1:Notch2:Notch4 complex
12. Dll1:Dll4:Dll3 complex leads to Notch3:Notch1:Notch2:Notch4 complex (promoted by Lfng:Mfng:Rfng complex)
13. Jag1:Jag2 complex inhibits Notch3:Notch1:Notch2:Notch4 complex
14. Ncstn:Aph1a:Psen2:Psen1:Tnf:Aph1b complex leads to Notch3:Notch1:Notch2:Notch4 complex
15. Adam17 leads to Notch3:Notch1:Notch2:Notch4 complex

Also drawn, without a connecting line: Hdac2:Hdac1 complex; Ctbp2:Ctbp1 complex; Ncor2; CIR (Cirsr)

Genes and proteins (46): Rbpj, Jag1, Maml3, Dtx1, Hdac2, Dvl3, Adam17, Ctbp2, Notch3, Maml1, Dvl2, Dvl1, Cirsr, Ncstn, Aph1a, Rbpjl, Notch1, Ncor2, Numb, Dtx3l, Dll1, Snw1, Psen2, Dll4, Notch2, Notch4, Crebbp, Dtx3, Dtx2, Hes1, Kat2b, Dtx4, Lfng, Hdac1, Jag2, Psen1, Ctbp1, Dll3, Mfng, Numbl, Tnf, Rfng, Ptcra, Aph1b, Kat2a, Hes5

Linked pathways: MAPK signaling pathway
Diagram labels: Notch intracellular domain; co-repressor complex; Ras/Map
Notes on components:
- RBP-J (Rbpj): aka RBP-Jkappa aka CBF1. Serves as a co-factor for the processed notch receptor after translocation to the nucleus to activate down-stream notch transcription. PMID: 15187023. In the nucleus, NIC (processed notch) regulates transcription through association with the DNA-binding protein RBP-J (also known as CBF1, KBF2, or CSL). The primary gene targets of RBP-J include members of the hairy and enhancer of split (HES) and hairy related transcription factor (HRT) families of basic-helix-loop-helix transcriptional repressors. In the absence of NIC, RBP-J actively represses transcription by way of recruitment of a corepressor complex.8 Nuclear translocation of NIC leads to dissociation of repressor proteins from RBP-J and formation of a coactivator complex.9-13. PMID: 15194757. RBP-J is a downstream target of the Notch pathway, a conserved signal transduction pathway that is important in development and cell fate determination (43). The intracellular domain (ICD) of activated Notch is released from the membrane through proteolytic cleavage and is translocated to the nucleus, where it is directed to target promoters through interaction with RBP-J (47, 68). RBP-J is a repressor in the ground state; its interaction with Notch ICD relieves this repression and turns on target genes. Interestingly, KSHV is not the only virus that has parasitized this pathway. Several viral transcription factors, e.g., EBNA2 and EBNA3 of Epstein-Barr virus and the 13S isoform of adenovirus E1A, are known to bind and activate target genes via RBP-J interactions (1, 22, 25, 26, 29). In all cases, the viral proteins target the same (central repressive) domain of RBP-J that is targeted by Notch, although KSHV RTA is capable of interactions with an additional region of RBP-J in vitro (33). RBP-J can bind RTA and recruit it to its cognate recognition site; when this happens, the activation function of RTA can relieve RBP-J-mediated repression and upregulate expression of the targeted gene. EMSA studies reveal that both sites A and C can bind to RBP-J; sequence inspection reveals that site A is a novel functional variant of known RBP-J recognition sites.
References:
- Weinmaster G (1997) The ins and outs of notch signaling. Mol Cell Neurosci. PMID 9245493